naphthalene
Scylla serrata, Comparative Toxicogenomics Database, MeSH C031721

Naphthalene results in increased expression of protein:
- CPR (PMID 18273912)
